Regulon: L20_leader regulon
Species: Lactococcus lactis subsp. cremoris SK11
Database: RegPrecise 3
Biological process: Ribosome biogenesis
Regulator family: RF00558
Regulog: L20_leader - Streptococcaceae
Regulator type: RNA regulatory element
Size: 3 genes in 1 operons
Method: comparative genomics reconstruction; positions are relative to the first gene's start codon

Regulated operons:
- infC-rpmI-rplT. Element: AGTTGAAAAGCAGAA... at -58 (score 81.7). Genes: infC (LACR_2033): Translation initiation factor 3; rpmI (LACR_2032): LSU ribosomal protein L35p; rplT (LACR_2031): LSU ribosomal protein L20p.
